Dinitrochlorobenzene
Apis mellifera, Comparative Toxicogenomics Database, MeSH D004137

Effects on cell and tissue processes:
- [acephate results in decreased glutathione derivative biosynthetic process] which results in decreased glutathionylation of Dinitrochlorobenzene, in Intestines (PMID 29563044)
- [[clothianidin co-treated with acephate] results in increased glutathione derivative biosynthetic process] which results in increased glutathionylation of Dinitrochlorobenzene, in Intestines (PMID 29563044)
- [clothianidin results in increased glutathione derivative biosynthetic process] which results in increased glutathionylation of Dinitrochlorobenzene, in Intestines (PMID 29563044)
- [[cyhalothrin co-treated with acephate] results in increased glutathione derivative biosynthetic process] which results in increased glutathionylation of Dinitrochlorobenzene, in Intestines (PMID 29563044)
- [cyhalothrin results in increased glutathione derivative biosynthetic process] which results in increased glutathionylation of Dinitrochlorobenzene, in Intestines (PMID 29563044)
- [oxamyl results in increased glutathione derivative biosynthetic process] which results in increased glutathionylation of Dinitrochlorobenzene, in Intestines (PMID 29563044)
- [[tetraconazole co-treated with acephate] results in increased glutathione derivative biosynthetic process] which results in increased glutathionylation of Dinitrochlorobenzene, in Intestines (PMID 29563044)
